# Ifngr1 (interferon gamma receptor 1)

Organism: Mus musculus
Source: PhosphoSitePlus regulatory sites

Modified sites with a known effect (1):
- Y467 phosphorylation: GKESLMGyRLTGEAQ | function: molecular association, regulation | protein binding: SOCS1 (induced) | PMID 15522878

Protein type: Membrane protein, integral; Receptor, cytokine
UniProt: P15261
